Reaction: NADP+ + Prostaglandin F2alpha <-> H+ + NADPH + Prostaglandin E2 (SABIO-RK)

Gallus gallus: carbonyl reductase (NADPH) (EC 1.1.1.184).
  - Prostaglandin E2 + NADPH + H+ => Prostaglandin F2alpha + NADP+; rate law Michaelis-Menten; pH 7.2, 25 °C; Km(Prostaglandin E2) 0.00018 M, concentration(NADPH) 8e-05 M, Vmax/Km(Prostaglandin E2) 0.0315 katal M^-1 g^-1, Vmax 5.667e-06 katal g^-1
  - NADPH + Prostaglandin E2 + H+ => NADP+ + Prostaglandin F2alpha; rate law Michaelis-Menten; pH 6.3, 25 °C; Km(Prostaglandin E2) 0.00041 M, concentration(NADPH) 8e-05 M, Vmax 8.334e-06 katal g^-1, Vmax/Km(Prostaglandin E2) 0.02033 katal M^-1 g^-1
  - Prostaglandin E2 + NADPH + H+ => NADP+ + Prostaglandin F2alpha; rate law Michaelis-Menten; pH 7.2, 25 °C; Vmax 5.167e-06 katal g^-1, Vmax/Km(Prostaglandin E2) 0.03033 katal M^-1 g^-1, Km(Prostaglandin E2) 0.00017 M, concentration(NADPH) 8e-05 M
  - NADP+ + Prostaglandin F2alpha => Prostaglandin E2 + NADPH + H+; pH 9.4, 25 °C; concentration(NADP+) 0.00016 M, Km(Prostaglandin F2alpha) 0.00045 M, concentration(Prostaglandin F2alpha) 0 to 0.001 M
  - NADP+ + Prostaglandin F2alpha => NADPH + H+ + Prostaglandin E2; pH 9.4, 25 °C; concentration(NADP+) 0.00016 M, Km(Prostaglandin F2alpha) 0.00044 M, concentration(Prostaglandin F2alpha) 0 to 0.001 M
Gallus gallus: carbonyl reductase (NADPH) (EC 1.1.1.184). Source: Isolation of proteins with carbonyl reductase activity and prostaglandin-9-ketoreductase activity from chicken kidney (PMID 6761337).
  - Prostaglandin E2 + NADPH + H+ => NADP+ + Prostaglandin F2alpha; tissue kidney; rate law Michaelis-Menten; pH 6.3, 25 °C; Vmax 8.5e-06 katal g^-1, concentration(NADPH) 8e-05 M, Km(Prostaglandin E2) 0.00041 M, Vmax/Km(Prostaglandin E2) 0.02067 katal M^-1 g^-1
Homo sapiens: carbonyl reductase (NADPH) (EC 1.1.1.184), CBR3 (O75828). Source: Carbonyl reductase from human testis: purification and comparison with carbonyl reductase from human brain and rat testis (PMID 1540623).
  - NADPH + Prostaglandin E2 + H+ => NADP+ + Prostaglandin F2alpha; tissue testis; rate law Michaelis-Menten; 30 °C; concentration(NADPH) 0.0001 M, Km(Prostaglandin E2) 0.00024 M
  - Prostaglandin E2 + NADPH + H+ => NADP+ + Prostaglandin F2alpha; tissue brain; rate law Michaelis-Menten; 30 °C; Km(Prostaglandin E2) 0.00034 M, concentration(NADPH) 0.0001 M
Homo sapiens: carbonyl reductase (NADPH) (EC 1.1.1.184), CBR1 (P16152). Source: A functional genetic polymorphism on human carbonyl reductase 1 (CBR1 V88I) impacts on catalytic activity and NADPH binding affinity (PMID 17344335).
  - NADPH + H+ + Prostaglandin E2 => NADP+ + Prostaglandin F2alpha; tissue liver; rate law Michaelis-Menten; recombinant; pH 7.4, 37 °C; concentration(NADPH) 0.0002 M, Vmax/Km(Prostaglandin E2) 0.002833 l g^-1 s^-1, concentration(Prostaglandin E2) 4e-05 to 0.002 M, Vmax 8.833e-07 ± 1.167e-07 mol s^-1 g^-1, Km(Prostaglandin E2) 0.000309 ± 9.4e-05 M, kcat 25 s^-1
  - NADPH + Prostaglandin E2 + H+ => NADP+ + Prostaglandin F2alpha; tissue liver; rate law Michaelis-Menten; recombinant; pH 7.4, 37 °C; Vmax/Km(Prostaglandin E2) 0.001833 l g^-1 s^-1, concentration(Prostaglandin E2) 4e-05 to 0.002 M, Vmax 5.833e-07 ± 6.667e-08 mol s^-1 g^-1, Km(Prostaglandin E2) 0.00032 ± 6.3e-05 M, kcat 18 s^-1, concentration(NADPH) 0.0002 M
Homo sapiens: carbonyl reductase (NADPH) (EC 1.1.1.184), CBR1 (P16152). Source: Expression, crystallization and preliminary crystallographic analysis of human carbonyl reductase (PMID 7990149).
  - Prostaglandin E2 + NADPH + H+ => Prostaglandin F2alpha + NADP+; tissue placenta; rate law Michaelis-Menten; recombinant; pH 7; concentration(NADPH) 5e-05 M, Km(Prostaglandin E2) 0.001 M, kcat 0.1 s^-1
Homo sapiens: carbonyl reductase (NADPH) (EC 1.1.1.184), CBR1 (P16152). Source: Properties and tissue distribution of mouse monomeric carbonyl reductase (PMID 9743262).
  - Prostaglandin E2 + NADPH + H+ => Prostaglandin F2alpha + NADP+; tissue liver
Mus musculus: carbonyl reductase (NADPH) (EC 1.1.1.184), Cbr1 (P48758). Source: Properties and tissue distribution of mouse monomeric carbonyl reductase (PMID 9743262).
  - Prostaglandin E2 + NADPH + H+ => Prostaglandin F2alpha + NADP+; tissue cerebellum; concentration(NADPH) 7.5e-05 M, Vmax 4.167e-06 mol s^-1 g^-1, concentration(Prostaglandin E2) 0.001 M